Pathway: glycolate biosynthesis
Organism: Agrobacterium fabrum (strain C58 / ATCC 33970) (Agrobacterium tumefaciens (strain C58))

Class: Organic acid metabolism

Sub-pathway: glycolate from 2-phosphoglycolate
Step 1 of 1: Phosphoglycolate phosphatase, gene gph (Atu1614), UniProt Q8UEY9, EC 3.1.3.18
  2-phosphoglycolate + H2O = glycolate + phosphate [RHEA:14369]
  Cofactors: Mg(2+)
  Function: Specifically catalyzes the dephosphorylation of 2-phosphoglycolate. Is involved in the dissimilation of the intracellular 2-phosphoglycolate formed during the DNA repair of 3'-phosphoglycolate ends, a major class of DNA lesions induced by oxidative stress.
  Evidence for the pathway: by sequence model
